Pathway figure: Responses of Mast Cells to Pathogens: Beneficial and Detrimental Roles
Paper: Responses of Mast Cells to Pathogens: Beneficial and Detrimental Roles. Mariela Jiménez, et al. Front Immunol. 2021;12:685865. PMC8240065, F4
Automatic matches of the figure's words to Homo sapiens gene names (unchecked): SNAP23, CD48, TLR4, MYD88, LYN, IRAK4, IRAK1, TRAF6, ELK1, CCL2, TLR2, CR2, CR1, IL1B, CCL5, CCL7, CXCL2

Caption: MC-released mediators and signaling pathways elicited by bacteria. After recognition by specific pattern recognition receptors (i.e. TLR4 or TLR2) or specialized receptors (i.e. CR1, CR2 and CD48), distinct signaling cascades are activated in MCs causing the synthesis and secretion of numerous pro-inflammatory mediators, such as leukotriene B4 (LTB4), leukotriene C4 (LTC4), tumor necrosis factor (TNF)-α, interleukins (IL)-4, IL-5, IL-6, IL-12, IL-13, granulocyte and monocyte colony stimulating factor (GM-CSF), and preformed mediators, such as β-hexosaminidase and histamine. The better-known signaling pathway activated by bacteria is the MyD88-dependent cascade leading to cytokine gene transcription after NFκB and AP-1 activation, that requires classical IKK and MAPK (ERK1/2, P38 and JNK) phosphorylation, together with the recruitment of Huntingtin. IKK also contributes to TNF secretion through the phosphorylation of SNAP23 and the ERK1/2-dependent TACE activation. Still controversial, TLR4 is internalized upon LPS recognition and translocated to acidic endo-lysosomes, inducing IFN-β releasing. A particular mechanism has been described for Pseudomonas aeruginosa, that promotes endothelin (ET)-1 release from surrounding cells, triggering ETA receptor in MCs. In this scheme solid-lines indicate known pathways and dashed-lines show reported effects of receptor triggering in cases where signaling cascades have not been described. LPS, lipopolysaccharide; PGN, peptidoglycan.
